Methanogenesis: Coenzyme B, Lysine Biosynthesis in Methanothermobacter marburgensis str. Marburg
Subsystem of Casini2022 - Methanothermobacter marburgensis Marburg (BioModels MODEL2211290003), a genome-scale metabolic model of Methanothermobacter marburgensis str. Marburg. It holds 4 reactions and 4 genes.

reaction | equation | compartment | EC | gene rule | PMID
HCITS: aksA: Homocitrate synthase | Acetyl-CoA + H2O + 2-Oxoglutarate -> Homocitrate, (2R)-homocitrate, 2-hydroxybutane-1,2,4-tricarboxylate + Coenzyme A, CoA-SH + Intracellular proton, H+_c | cytosol | 2.3.3.14 | ISG34_01070 | -
SHCD2: hacAB: Methanogen homoaconitase | Homocitrate, (2R)-homocitrate, 2-hydroxybutane-1,2,4-tricarboxylate <-> cis-Homoaconitate, Homo-cis-aconitate, (Z)-But-1-ene-1,2,4-tricarboxylate + H2O | cytosol | 4.2.1.114 | ISG34_01075 and ISG34_06030 | -
CHACH2: hacAB: Homoisocitrate hydro-lyase | cis-Homoaconitate, Homo-cis-aconitate, (Z)-But-1-ene-1,2,4-tricarboxylate + H2O <-> Homoisocitrate, (1R,2S)-homoisocitrate | cytosol | 4.2.1.114 | ISG34_01075 and ISG34_06030 | -
HICITD: aksF: homoisocitrate dehydrogenase | Homoisocitrate, (1R,2S)-homoisocitrate + NAD+ <-> 2-Oxoadipate + CO2 + NADH | cytosol | 1.1.1.87 | ISG34_03170 | -